Reaction: 2 H2O2 + 1,2,3-Trihydroxybenzene <-> 2 H2O + (Z)-5-Oxohex-2-enedioate (SABIO-RK)
MetaNetX Reaction: MNXR134139

Homo sapiens: Acting on a peroxide as acceptor (peroxidases) (EC 1.11), APP (P05067). Source: Catechol oxidase-like oxidation chemistry of the 1-20 and 1-16 fragments of Alzheimer`s disease-related beta -amyloid peptide: Their structure-activity correlation and the fate of hydrogen peroxide (PMID 15699049).
  - 1,2,3-Trihydroxybenzene + H2O2 => (Z)-5-Oxohex-2-enedioate + H2O; pH 7, 25 °C; concentration(unknown compound) 7.5e-06 M, Kd(1,2,3-Trihydroxybenzene) 0.00167 M, concentration(1,2,3-Trihydroxybenzene) 0.0001 to 0.005 M, kcat 0.00767 s^-1, concentration(H2O2) 0.016 M, rate const. 4.59 M^-1 s^-1
  - H2O2 + 1,2,3-Trihydroxybenzene => H2O + (Z)-5-Oxohex-2-enedioate; pH 7, 25 °C; concentration(1,2,3-Trihydroxybenzene) 0.0001 to 0.005 M, concentration(unknown compound) 7.5e-06 M, concentration(H2O2) 0.0162 M, rate const. 10.5 M^-1 s^-1, Kd(1,2,3-Trihydroxybenzene) 0.00323 M, kcat 0.034 s^-1
  - 1,2,3-Trihydroxybenzene + H2O2 => H2O + (Z)-5-Oxohex-2-enedioate; pH 7, 25 °C; concentration(H2O2) 0 to 0.06 M, kcat 0.066 s^-1, rate const. 37.2 M^-1 s^-1, rate const. 1.14e-05 s^-1, Kd(H2O2) 0.0173 M, concentration(unknown compound) 7.5e-06 M, concentration(1,2,3-Trihydroxybenzene) 0.006 M
  - 1,2,3-Trihydroxybenzene + H2O2 => (Z)-5-Oxohex-2-enedioate + H2O